iYali: Nitrogen metabolism
Organism: Yarrowia lipolytica
3 reactions and 3 genes.

- 2-oxoglutarate + ammonium + H+ + NADPH => H2O + L-glutamate + NADP(+) in the cytoplasm. glutamate dehydrogenase (NADP) (EC 1.4.1.4), encoded by YALI0F17820g. Reaction included due to orthology and bidirectional BLAST with S. cerevisiae gene, added by getModelFromHomology
- ammonium + ATP + L-glutamate => ADP + H+ + L-glutamine + phosphate in the cytoplasm. glutamine synthetase (EC 6.3.1.2), encoded by YALI0F00506g. PMID 9611819. Reaction included due to bidirectional BLAST with S. cerevisiae gene, added by getModelFromHomology
- 2-oxoglutarate + H+ + L-glutamine + NADH => 2 L-glutamate + NAD in the cytoplasm. glutamate synthase (NADH2) (EC 1.4.1.14), encoded by YALI0B19998g. PMID 9657994. Reaction included due to orthology and bidirectional BLAST with S. cerevisiae gene, added by getModelFromHomology